Rnf111 (MGI:MGI:1934919)
Organism: Mus musculus
Type: Gene Ontology causal activity model

Annotated activities:
- Rnf111 acts causally upstream of or within ubiquitin-dependent protein catabolic process (input Smad7) [direct assay: PMID 16601693]
- Rnf111 acts causally upstream of or within positive regulation of protein ubiquitination [mutant phenotype: PMID 16601693]
- Rnf111 acts causally upstream of or within protein polyubiquitination [direct assay: PMID 16601693]
- Rnf111 acts causally upstream of or within pattern specification process (occurs in embryo) [mutant phenotype: PMID 11298452]
- Rnf111 acts causally upstream of or within positive regulation of transforming growth factor beta receptor signaling pathway [mutant phenotype: PMID 16601693]
- Rnf111 has protein binding [physical interaction: PMID 16601693]
Other statements:
- Rnf111 (located in cytoplasm) [direct assay: PMID 16601693]
- Rnf111 (located in nucleus) [direct assay: PMID 11555636]
- Rnf111 (part of protein-containing complex) [direct assay: PMID 16601693]